A KEGG ortholog group

Pathways:
Huntington disease (map05016)

Functional classification:
KEGG Orthology (KO) > Brite Hierarchies > Protein families: genetic information processing > Chromosome and associated proteins
Chromosome and associated proteins > Eukaryotic type > Histone modification proteins > HDAC complexes > BRAF-HDAC complex
Chromosome and associated proteins > Eukaryotic type > Histone modification proteins > HDAC complexes > REST complex

The ortholog described above: REST corepressor 1
KEGG ortholog K11829
Symbol: RCOR1, COREST

Genes in model organisms:
Homo sapiens (human): RCOR1
Mus musculus (house mouse): Rcor1
Rattus norvegicus (rat): Rcor1
Danio rerio (zebrafish): rcor1

Cross-references:
GO: 0003714

References:
Andres ME et al. CoREST: a functional corepressor required for regulation of neural-specific gene expression. Proc Natl Acad Sci U S A 96:9873-8 (1999) doi:10.1073/pnas.96.17.9873
